MNXR112036: R08491

Reaction: Cinchoninone (MNXM2991) = Corynantheal (MNXM3241)
Not balanced or not checked.
Compounds:
- Cinchoninone (MNXM2991; chebi:80686), C19H20N2O, charge 0, SMILES C=C[C@@H]1CN2CCC1C[C@@H]2C(=O)C1=CC=NC2=CC=CC=C21
- Corynantheal (MNXM3241; chebi:80695), C19H22N2O, charge 0, SMILES C=C[C@H]1CN2CCC3=C(NC4=CC=CC=C43)[C@@H]2C[C@@H]1CC=O

The same reaction in each source database:
- KEGG R08491: Corynantheal <=> Cinchoninone
- ModelSEED rxn12135 (R08491): Corynantheal = 2 H+ + Cinchoninone
